Decreased, packaged serotonin leads to Decreased, synaptic release
Key event relationship 1433, AOP-Wiki
Upstream event: Decreased, packaged serotonin
Downstream event: Decreased, synaptic release

Part of:
- Network of SSRIs (selective serotonin reuptake inhibitors) (AOP 214)
- Mental stress to depression (AOP 221)
- Mental stress to agitation (AOP 222)
- SSRI (Selective serotonin reuptake inhibitor) to hypertension (AOP 226)